Caption: Schematic diagram of interrelationship among selected identified proteins and genes differentially expressed in MFM vs. control horse muscle at rest and after exercise. MFM horses have significantly higher activity of CPTB1 (3.5 log2 fold), which transports fat into mitochondria and lower expression of 2/24 subunits of mitochondrial Complex 1, which is a site of free radical generation. The 4.14 log2 fold lower content of cysteine-dependent peroxiredoxin 6 (PRDX6) in MFM vs. control muscle at rest and lower expression of enzymes required to synthesize cysteine following exercise indicated that the oxidoreductase pathway plays a central role in the pathogenesis of MFM. We hypothesize that protein misfolding, myofibrillar disarray, and aggregation of desmin in MFM horses arise from protein oxidation due to excessive generation of reactive oxygen species (H2O2), decreased postexercise cysteine synthesis, and depletion of cysteine-dependent antioxidants such as PRDX6.
Paper: Proteome and transcriptome profiling of equine myofibrillar myopathy identifies diminished peroxiredoxin 6 and altered cysteine metabolic pathways. Stephanie J. Valberg, et al. Physiol Genomics. 2018 Dec 1;50(12):1036-1050. PMC6337024, F6
Pathway figure: Schematic diagram of interrelationship among selected identified proteins and genes differentially expressed in MFM vs
